A biochemical reaction

[Equation]
2-Hydroxy-6-ketononatrienedioate + H2O <=> 2-Hydroxy-2,4-pentadienoate + Fumarate

[Compounds]
  H2O (C00001, H2O)
  Fumarate (C00122, C4H4O4)
  2-Hydroxy-2,4-pentadienoate (C00596, C5H6O3)
  2-Hydroxy-6-ketononatrienedioate (C12624, C9H8O6)

[Substrate-product pairs]
  2-Hydroxy-2,4-pentadienoate / 2-Hydroxy-6-ketononatrienedioate (RC00753)
  Fumarate / 2-Hydroxy-6-ketononatrienedioate (RC01337)

[Pathways]
  Phenylalanine metabolism (map00360)
  Metabolic pathways (map01100)
  Microbial metabolism in diverse environments (map01120)
  Degradation of aromatic compounds (map01220)

[Modules]
  Trans-cinnamate degradation, trans-cinnamate => acetyl-CoA (M00545)

Name of this reaction: (2Z,4E,7E)-2-hydroxy-6-oxonona-2,4,7-triene-1,9-dioate fumarylhydrolase
KEGG reaction R06789

[Enzymes]
  2-hydroxy-6-oxonona-2,4-dienedioate hydrolase (EC 3.7.1.14)

[Orthologs]
  2-hydroxy-6-oxonona-2,4-dienedioate hydrolase (mhpC, K05714): E. coli mhpC

[Cross-references]
  RHEA: 25049 34194
